iAM_Pf480: TCA cycle
Organism: Plasmodium falciparum 3D7
2 reactions and 1 gene.
The model file names no subsystems; reactions are grouped by the subsystem or pathway that their identifiers have in BiGG, VMH, KEGG or MetaCyc, so a group may be only a fragment of its pathway.

1. Citrate hydro-lyase (cis-aconitate-forming) (ACN_a_m)
   Cis-Aconitate + H2O ⇌ Citrate  (mitochondria)
   Genes: IRP

2. Isocitrate hydro-lyase (cis-aconitate-forming) (ACN_b_m)
   Cis-Aconitate + H2O ⇌ Isocitrate  (mitochondria)
   Genes: IRP